taxifolin,NADPH:oxygen oxidoreductase (8-hydroxylating)
KEGG reaction R03638

## Equation
Taxifolin + Oxygen + NADPH + H+ <=> 2,3-Dihydrogossypetin + NADP+ + H2O

## Compounds
  H2O (C00001, H2O)
  NADPH (C00005, C21H30N7O17P3)
  NADP+ (C00006, C21H29N7O17P3)
  Oxygen (C00007, O2)
  H+ (C00080, H)
  Taxifolin (C01617, C15H12O7)
  2,3-Dihydrogossypetin (C03052, C15H12O8)

## Substrate-product pairs
  NADPH / NADP+ (RC00001)
  Taxifolin / 2,3-Dihydrogossypetin (RC00236)

## Enzymes
  taxifolin 8-monooxygenase (EC 1.14.13.19)

## Comment
  NADH (see R03637)

## Cross-references
  RHEA: 20388
